An enzyme

Reaction:
* UDP-alpha-D-glucose + ginsenoside Rd = UDP + ginsenoside Rb1

Reactions in KEGG:
* UDP-glucose + Ginsenoside Rd <=> UDP + Ginsenoside Rb1 (R10607)

Substrates:
* UDP-alpha-D-glucose; ginsenoside Rd

Products:
* UDP; ginsenoside Rb1

Pathways:
* Biosynthesis of various plant secondary metabolites (map00999)
* Biosynthesis of secondary metabolites (map01110)

This enzyme is ginsenoside Rd glucosyltransferase.
EC 2.4.1.314
Class: Transferases > Glycosyltransferases > Hexosyltransferases
Systematic name: UDP-glucose:ginsenoside-Rd beta-1,6-glucosyltransferase
Also called: UDPG:ginsenoside Rd glucosyltransferase; UDP-glucose:ginsenoside Rd glucosyltransferase; UGRdGT

Comment:
* The glucosyl group forms a 1->6 bond to the glucosyloxy moiety at C-20 of ginsenoside Rd. Isolated from sanchi ginseng (Panax notoginseng).

History:
* EC 2.4.1.314 created 2013

References:
* Yue C-J and Zhong J-J. Purification and characterization of UDPG:ginsenoside Rd glucosyltransferase from suspended cells of Panax notoginseng. Process Biochem 40:3742-3748 (2005)
